TSHB
Organism: Homo sapiens
Protein name: Thyrotropin subunit beta

Receptors in cell-cell communication lists:
1. TSHR (Thyrotropin receptor): listed by Baccin 2019 (via LIANA), CellCall (via LIANA), CellChatDB (via LIANA), CellChatDB v2, CellPhoneDB (via LIANA), CellPhoneDB v5, CellTalkDB, Cellinker (via LIANA), ConnectomeDB2025, EMBRACE (via LIANA), Guide to Pharmacology (via LIANA), HPMR (via LIANA), LIANA consensus, LRdb, NicheNet v1, NicheNet v2, OmniPath ligrecextra, Pavlicev 2017, Qiao 2014, Ramilowski 2015, connectomeDB2020, iTALK; TSH signalling; secreted signaling; KEGG: hsa04080; ligand-receptor; secreted ligand; literature supported; stimulation; PMID 15571461, 2558651, 35940205, 20181794, 35940204, 12045258
2. ADCYAP1R1 (Pituitary adenylate cyclase-activating polypeptide type I receptor): listed by CellCall (via LIANA), CellTalkDB, LIANA consensus, LRdb, NicheNet v1, NicheNet v2, OmniPath ligrecextra; predicted; PMID 32196115
3. ADRB2 (Beta-2 adrenergic receptor): listed by CellTalkDB, LIANA consensus, LRdb, NicheNet v1, NicheNet v2, OmniPath ligrecextra; predicted; PMID 32196115
4. ADRB3 (Beta-3 adrenergic receptor): listed by CellTalkDB, LIANA consensus, LRdb, NicheNet v1, NicheNet v2, OmniPath ligrecextra; predicted; PMID 32196115
5. GPR20 (G protein-coupled receptor 20): listed by CellTalkDB, LIANA consensus, LRdb, NicheNet v1, NicheNet v2, OmniPath ligrecextra; predicted; PMID 32196115
6. GPR84 (G protein-coupled receptor 84): listed by CellTalkDB, LIANA consensus, LRdb, NicheNet v1, NicheNet v2, OmniPath ligrecextra; predicted; PMID 32196115
7. PTH1R (Parathyroid hormone/parathyroid hormone-related peptide receptor): listed by CellTalkDB, LIANA consensus, LRdb, NicheNet v1, NicheNet v2, OmniPath ligrecextra; predicted; PMID 32196115
8. RAMP2 (Receptor activity-modifying protein 2): listed by CellTalkDB, LIANA consensus, LRdb, NicheNet v1, NicheNet v2, OmniPath ligrecextra; predicted; PMID 32196115
9. RAMP3 (Receptor activity-modifying protein 3): listed by CellTalkDB, LIANA consensus, LRdb, NicheNet v1, NicheNet v2, OmniPath ligrecextra; predicted; PMID 32196115
10. VIPR1 (Vasoactive intestinal polypeptide receptor 1): listed by CellTalkDB, LIANA consensus, LRdb, NicheNet v1, NicheNet v2, OmniPath ligrecextra; predicted; PMID 32196115
11. ADORA2A (Adenosine receptor A2a): listed by NicheNet v1; predicted
12. ADORA2B (Adenosine receptor A2b): listed by NicheNet v1; predicted
13. ADRB1 (Beta-1 adrenergic receptor): listed by NicheNet v1; predicted
14. AVPR2 (Vasopressin V2 receptor): listed by NicheNet v1; predicted
15. CALCR (Calcitonin receptor): listed by NicheNet v1; predicted
16. CALCRL (Calcitonin gene-related peptide type 1 receptor): listed by NicheNet v1; predicted
17. CRHR1 (Corticotropin-releasing hormone receptor 1): listed by NicheNet v1; predicted
18. CRHR2 (Corticotropin-releasing hormone receptor 2): listed by NicheNet v1; predicted
19. DRD1 (Dopamine receptor D1): listed by NicheNet v1; predicted
20. DRD5 (Dopamine receptor D5): listed by NicheNet v1; predicted
21. FSHR (Follicle-stimulating hormone receptor): listed by NicheNet v1; predicted
22. GCGR (Glucagon receptor): listed by NicheNet v1; predicted
23. GHRHR (Growth hormone-releasing hormone receptor): listed by NicheNet v1; predicted
24. GIPR (Gastric inhibitory polypeptide receptor): listed by NicheNet v1; predicted
25. GLP1R (Glucagon-like peptide 1 receptor): listed by NicheNet v1; predicted
26. GLP2R (Glucagon-like peptide 2 receptor): listed by NicheNet v1; predicted
27. GPBAR1 (G protein-coupled bile acid receptor 1): listed by NicheNet v1; predicted
28. GPR15 (G protein-coupled receptor 15): listed by NicheNet v1; predicted
29. GPR150 (Probable G protein-coupled receptor 150): listed by NicheNet v1; predicted
30. GPR176 (G protein-coupled receptor 176): listed by NicheNet v1; predicted
31. GPR25 (C-X-C chemokine receptor GPR25): listed by NicheNet v1; predicted
32. GPR27 (Probable G protein-coupled receptor 27): listed by NicheNet v1; predicted
33. GPR45 (Probable G protein-coupled receptor 45): listed by NicheNet v1; predicted
34. GPR83 (G protein-coupled receptor 83): listed by NicheNet v1; predicted
35. HLA-C (HLA class I histocompatibility antigen, C alpha chain): listed by CellPhoneDB (via LIANA)
36. HRH2 (Histamine H2 receptor): listed by NicheNet v1; predicted
37. HTR4 (5-hydroxytryptamine receptor 4): listed by NicheNet v1; predicted
38. HTR6 (5-hydroxytryptamine receptor 6): listed by NicheNet v1; predicted
39. HTR7 (5-hydroxytryptamine receptor 7): listed by NicheNet v1; predicted
40. LHCGR (Lutropin-choriogonadotropic hormone receptor): listed by NicheNet v1; predicted
41. MC1R (Melanocyte-stimulating hormone receptor): listed by NicheNet v1; predicted
42. MC2R (Adrenocorticotropic hormone receptor): listed by NicheNet v1; predicted
43. MC3R (Melanocortin receptor 3): listed by NicheNet v1; predicted
44. MC4R (Melanocortin receptor 4): listed by NicheNet v1; predicted
45. MC5R (Melanocortin receptor 5): listed by NicheNet v1; predicted
46. NPSR1 (Neuropeptide S receptor): listed by NicheNet v1; predicted
47. PTGDR (Prostaglandin D2 receptor): listed by NicheNet v1; predicted
48. PTGER2 (Prostaglandin E2 receptor EP2 subtype): listed by NicheNet v1; predicted
49. PTGER4 (Prostaglandin E2 receptor EP4 subtype): listed by NicheNet v1; predicted
50. PTGIR (Prostacyclin receptor): listed by NicheNet v1; predicted
51. PTH2R (Parathyroid hormone 2 receptor): listed by NicheNet v1; predicted
52. RAMP1 (Receptor activity-modifying protein 1): listed by NicheNet v1; predicted
53. RXFP1 (Relaxin receptor 1): listed by NicheNet v1; predicted
54. RXFP2 (Relaxin receptor 2): listed by NicheNet v1; predicted
55. SCTR (Secretin receptor): listed by NicheNet v1; predicted
56. TAAR1 (Trace amine-associated receptor 1): listed by NicheNet v1; predicted
57. VIPR2 (Vasoactive intestinal polypeptide receptor 2): listed by NicheNet v1; predicted